HutC - Oceanospirillales/Alteromonadales
Oceanospirillales/Alteromonadales, RegPrecise 3

Biological process: Histidine utilization
Effector: cis-Urocanic acid
Regulator family: GntR/Others
Regulator type: Transcription factor
Regulation mode: repressor
Genomes: Reinekea sp. MED297 (5 genes); Hahella chejuensis KCTC 2396 (4 genes); Marinomonas sp. MWYL1 (8 genes)
Most common sites: TTAGTTGTATATACAACTTG, CAAGTTGTATATACAACTAA, AAATTTGTATATACATTCAA, TTAAATGTATATACATTTAT, TATAATGTATATACAAGTAT, GTAATTGTATATACATGTTC

Regulated gene orthologs, most conserved first:
- hutU (Urocanate hydratase (EC 4.2.1.49)): 3 of 3 genomes (MED297_04894, HCH_04171, Mmwyl1_3902)
- hutH (Histidine ammonia-lyase (EC 4.3.1.3)): 3 of 3 genomes (MED297_04889, HCH_04172, Mmwyl1_3901)
- hutI (Imidazolonepropionase (EC 3.5.2.7)): 3 of 3 genomes (MED297_04904, HCH_04169, Mmwyl1_3900)
- hutC (Histidine utilization repressor, GntR family): 2 of 3 genomes (MED297_04899, Mmwyl1_3905)
- hutG2 (Formiminoglutamase (EC 3.5.3.8)): 2 of 3 genomes (MED297_04909, HCH_04170)
- hutG (N-formylglutamate deformylase (EC 3.5.1.68)): 1 of 3 genomes (Mmwyl1_3899)
- hutF (Formiminoglutamic iminohydrolase (EC 3.5.3.13)): 1 of 3 genomes (Mmwyl1_3903)
- hutD (protein related to histidine degradation): 1 of 3 genomes (Mmwyl1_3904)
- COG3314 (Predicted histidine uptake transporter): 1 of 3 genomes (Mmwyl1_2465)
